Organism: Pseudomonas aeruginosa PAO1
Location: Cytoplasm
General function: Involved in acetyl-CoA carboxylase activity
Specific function: Component of the acetyl coenzyme A carboxylase (ACC) complex. First, biotin carboxylase catalyzes the carboxylation of biotin on its carrier protein (BCCP) and then the CO(2) group is transferred by the carboxyltransferase to acetyl-CoA to form malonyl-CoA

## Reactions
Acetyl-CoA + Carboxybiotin-carboxyl-carrier protein <=> Malonyl-CoA + Holo-[carboxylase]
a biotinylated [BCCP dimer] + Adenosine triphosphate + Hydrogen carbonate => carboxylated-biotinylated [BCCP dimer] + Hydrogen ion + ADP + Phosphate

## Metabolites
Acetyl-CoA; Adenosine triphosphate; ADP; Carbonic acid; Hydrogen carbonate; Hydrogen ion; Inorganic phosphate; Malonyl-CoA; Phosphate

## Gene Ontology
Component: acetyl-CoA carboxylase complex; macromolecular complex; protein complex
Function: acetyl-CoA carboxylase activity; catalytic activity; CoA carboxylase activity; ligase activity; ligase activity, forming carbon-carbon bonds
Process: carboxylic acid metabolic process; cellular metabolic process; fatty acid biosynthetic process; fatty acid metabolic process; metabolic process; monocarboxylic acid metabolic process; organic acid metabolic process; oxoacid metabolic process

Protein: Acetyl-coenzyme A carboxylase carboxyl transferase subunit alpha (accA, PA3639); also called ACCase subunit alpha, Acetyl-CoA carboxylase carboxyltransferase subunit alpha